Relations of Homo sapiens ELAPOR1 in Comparative Toxicogenomics Database, through Pathway Commons

ELAPOR1 is affected by 17beta-estradiol [PMID 19619570, 22217510]; 2,3,7,8-tetrachlorodibenzodioxine [PMID 19619570]; Copper [PMID 20971185]; N-Nitrosopyrrolidine [PMID 32234424]; O-methyleugenol [PMID 32234424]; Resveratrol [PMID 19167446]; S-(1,2-dichlorovinyl)-L-cysteine [PMID 35811015]; aflatoxin B1 [PMID 22100608, 30157460, 32234424]; all-trans-retinoic acid [PMID 23830798]; aristolochic acid A [PMID 33212167]; benzo[a]pyrene [PMID 22316170, 27901495, 32234424]; bisphenol A [PMID 33376534]; calcitriol [PMID 26485663]; cisplatin [PMID 19561079, 27392435]; coumestrol [PMID 19167446]; entinostat [PMID 27188386]; formaldehyde [PMID 27905399]; lipopolysaccharide [PMID 35811015]; nickel atom [PMID 25583101]; norethisterone acetate [PMID 22217510]; propanal [PMID 26079696]; sodium arsenite [PMID 29301061]; temozolomide [PMID 31758290]; testosterone [PMID 33359661]; urethane [PMID 28818685].
ELAPOR1 is affected by valproic acid [PMID 25979313, 28001369].